Text mining of the figure suggests these Homo sapiens genes: ATN1, NECTIN1, NR1I2, ATP6AP2, MAPK1, MAPK3, MAPK11, MAPK12, MAPK13, MAPK14, MAPK8, MAPK9, MAPK10, CBR1, CNR1

Caption: The interplay between nodulation and defense signaling pathways. Plants perceive bacterial molecules (pathogen-associated molecular patterns, PAMPs) using pattern recognition receptors (PPRs) that activate mitogen activated kinase (MAPK) cascades that trigger host defense responses. Adapted pathogens use the type III secretion system (T3SS) to deliver effector proteins into the cytosol of host cells. Bacterial effectors can inhibit the MAPK cascade, leading to suppression of host defenses. In some plants varieties, these effectors are recognized by nucleotide binding site- leucine rich repeat domains (NBS-LRR) receptors, which trigger a second tier of host defense responses. Recognition of Nod factors produced by compatible rhizobia by specific receptors (NFR) triggers a signaling cascade leading to nodulation (NF-Pathway). Rhizobial effectors can also promote nodulation by directly activating the NF-Pathway. The symbiosis receptor-like kinase (SYMRK) is also necessary for nodule formation, but the nature of its putative ligand is unknown. In a second stage of rhizobia recognition, exopolysaccharides (EPS) produced by rhizobia are perceived by exopolysaccharide protein receptor 3 (EPR3), inactivating the defense signaling pathway through unknown mechanisms.
Paper: Compatibility between Legumes and Rhizobia for the Establishment of a Successful Nitrogen-Fixing Symbiosis. Joaquín Clúa, et al. Genes (Basel). 2018 Mar;9(3):125. PMC5867846, F3
Pathway figure: The interplay between nodulation and defense signaling pathways
